References for The Aryl-extended Calix[4]Pyrrole (ACP) Family (TC 2.B.148)

Escobar, L., Q. Sun, and P. Ballester. (2023). Aryl-Extended and Super Aryl-Extended Calix[4]pyrroles: Design, Synthesis, and Applications. Acc Chem Res 56: 500-513.